Grm4 (MGI:MGI:1351341)
GO-CAM causal activity model. Organism: Mus musculus.

Annotated activities:
- Grm4 has group III metabotropic glutamate receptor activity [author statement supported by traceable reference: PMID 8815915]
- Grm4 acts causally upstream of or within chemical synaptic transmission [mutant phenotype: PMID 8815915]
- Grm4 acts causally upstream of or within learning [mutant phenotype: PMID 8815915]